MNXR180356: TR_met564_c_r

Reaction: methyl salicylate [side 1] = methyl salicylate [side 2]
Mass and charge balanced. Transport between compartments.

The same reaction in each source database:
- ModelSEED rxn33676 (TR_met564_c_r): Methyl salicylate [inside] = Methyl salicylate [outside]
